3,4-dihydroxymandelaldehyde:NAD+ oxidoreductase
KEGG reaction R04882

[Equation]
3,4-Dihydroxymandelaldehyde + NAD+ + H2O <=> 3,4-Dihydroxymandelate + NADH + H+

[Compounds]
H2O (C00001, H2O)
NAD+ (C00003, C21H28N7O14P2)
NADH (C00004, C21H29N7O14P2)
H+ (C00080, H)
3,4-Dihydroxymandelaldehyde (C05577, C8H8O4)
3,4-Dihydroxymandelate (C05580, C8H8O5)

[Substrate-product pairs]
NAD+ / NADH (RC00001)
3,4-Dihydroxymandelaldehyde / 3,4-Dihydroxymandelate (RC00242)

[Pathways]
Tyrosine metabolism (map00350)
Metabolic pathways (map01100)

[Enzymes]
aldehyde dehydrogenase [NAD(P)+] (EC 1.2.1.5)

[Orthologs]
aldehyde dehydrogenase (NAD(P)+) (ALDH3, K00129): human ALDH3A1, ALDH1A3, ALDH3B1, ALDH3B2

[Comment]
see R04883 (NADPH)
